butylamine + NAD(+) + H2O = butanal + NH4(+) + NADH + H(+)
Rhea reaction RHEA:76827

Left side:
- butylamine [butan-1-aminium]: CHEBI:195458; formula C4H12N, charge 1; SMILES CCCC[NH3+]
- NAD(+) [NAD(1−)]: CHEBI:57540; formula C21H26N7O14P2, charge -1; SMILES NC(=O)c1ccc[n+]([C@@H]2O[C@H](COP(=O)([O-])OP(=O)([O-])OC[C@H]3O[C@@H](n4cnc5c(N)ncnc54)[C@H](O)[C@@H]3O)[C@@H](O)[C@H]2O)c1
- H2O [water]: CHEBI:15377; formula H2O, charge 0; SMILES O
Right side:
- butanal: CHEBI:15743; formula C4H8O, charge 0; SMILES CCCC=O
- NH4(+) [ammonium]: CHEBI:28938; formula H4N, charge 1; SMILES [NH4+]
- NADH [NADH(2−)]: CHEBI:57945; formula C21H27N7O14P2, charge -2; SMILES NC(=O)C1=CN([C@@H]2O[C@H](COP(=O)([O-])OP(=O)([O-])OC[C@H]3O[C@@H](n4cnc5c(N)ncnc54)[C@H](O)[C@@H]3O)[C@@H](O)[C@H]2O)C=CC1
- H(+) [hydron]: CHEBI:15378; formula H, charge 1; SMILES [H+]
Reaction SMILES (left to right): CCCC[NH3+].NC(=O)C1=CC=C[N+]([C@@H]2O[C@H](COP(=O)([O-])OP(=O)([O-])OC[C@H]3O[C@@H](N4C=NC5=C4N=CN=C5N)[C@H](O)[C@@H]3O)[C@@H](O)[C@H]2O)=C1.[H]O[H]>>[H]C(=O)CCC.[H][N+]([H])([H])[H].NC(=O)C1=CN([C@@H]2O[C@H](COP(=O)([O-])OP(=O)([O-])OC[C@H]3O[C@@H](N4C=NC5=C4N=CN=C5N)[C@H](O)[C@@H]3O)[C@@H](O)[C@H]2O)C=CC1.[H+]
Status: approved, chemically balanced.
Comment: Published in: Itoh, N., Yachi, C. and Kudome, T. Determining a novel NAD+-dependent amine dehydrogenase with a broad substrate range from Streptomyces virginiae IFO 12827: purification and characterization. Journal of Molecular Catalysis B: Enzymatic 10 (2000) 281–290. DOI:10.1016/S1381-1177(00)00111-9

Enzymes curated in Swiss-Prot (1 proteins, 1 organisms):
- Streptomyces virginiae (Streptomyces cinnamonensis): ADK75_29445, Amine dehydrogenase (A0A0L8M630; experimental)
